Organism: Homo sapiens
Source: HumanCyc 17.1

Reaction steps:
1. histamine + H2O + oxygen => ammonia + H+ + hydrogen peroxide + imidazole acetaldehyde (EC 1.4.3.22)
   enzyme: Amiloride-sensitive amine oxidase [copper-containing], encoded by AOC1; located in peroxisome
   enzyme: Retina-specific copper amine oxidase, encoded by AOC2. Note: AOC2 expresses a semicarbazide-sensitive amine oxidase that was first cloned from human retina [PMID 9119395]. It catalyzes the oxidative deamination of primary amines into the corresponding aldehyde [PMID 19588076]. Besides the retina, AOC2 expression has also been found in differentiating adipocytes [PMID 17400359]. AOC2 seems to preferentially oxidize aromatic amines and can form a heterodimer with AOC3 in vitro [PMID 19588076].
2. histamine + L-glutamate + ATP => ADP + H+ + phosphate + N-α-γ-L-glutamylhistamine (EC 6.3.2.18)
   no enzyme is linked to this step in the database
3. histamine + S-adenosyl-L-methionine => Nτ-methylhistamine + H+ + S-adenosyl-L-homocysteine (EC 2.1.1.8)
   enzyme: histamine N-methyltransferase, encoded by HNMT; inhibited by tacrine, diphenhydramine, S-adenosyl-L-homocysteine, amodiaquine, metoprine; evidence: experimental, PMID 8145732. Note: This enzyme catalyzes the S-adenosyl-L-methionine-dependent Nτ methylation of histamine by transferring a methyl group from S-adenosyl-L-methionine to the Nε2 atom of the imidazole ring (in [PMID 11566133]). The kinetic constants are for native, partially purified, renal cortical enzyme [PMID 8145732]. The enzyme has high substrate specificity, although its is sensitive to a variety of inhibitors, including those shown here (in [PMID 16168438]). The N-methylation of histamine is a major route of histamine inactivation in mammals and is the dominant route in brain (in [PMID 8145732]). The enzyme appears to be present in vertebrates, but not in invertebrates, plants or microorganisms (in [PMID 11566133]). The human enzyme has a common polymorphism involving a C314T transition that results in a Thr105Ile amino acid change. The allele encoding Ile105 had lower activity than the allele encoding Thr105 [PMID 9547362, 11566133]. The T314 allele has been associated with asthma [PMID 10803682], while the C314 allele has been associated with alcoholism [PMID 15770103]. The crystal structure of the recombinant human enzyme expressed in Escherichia coli has been determined [PMID 16168438, 11566133]. Native and recombinant human kidney enzymes have been partially purified and kinetically characterized. The recombinant enzyme was expressed in COS-1 cells. Northern blot analysis showed most mRNA in lung, liver and kidney and least in skeletal muscle, pancreas and heart. The amino acid sequence of the human enzyme was 84% identical to that of the rat kidney enzyme [PMID 8145732].
   follows step 1
4. H2O + NAD+ + imidazole acetaldehyde => 2 H+ + NADH + 4-imidazoleacetate (EC 1.2.1.3)
   no enzyme is linked to this step in the database
   follows step 1

Genes (3): AOC1, AOC2, HNMT

The pathway described above is: histamine degradation

Identifier: PWY-6181
Pathway class: Amide, Amidine, Amine, and Polyamine Degradation
Evidence: computational, experimental
References: PMID 6125565, 16364195

Summary:
General Background histamine is a biologically active diamine with important roles; it is involved in the immune response, gastric secretion, neurotransmission and cell growth. histamine metabolism includes its biosynthesis, degradation, storage, secretion and receptor interaction. Most current anti-histamine drugs interfere with cellular receptor interaction (reviewed in [PMID 15612036, 18377770]). The transport and compartmentalization of histamine in relevant cell types is an important area about which little is currently known [PMID 16648665]. In some cells, histamine and polyamine metabolism may be interrelated (reviewed in [PMID 16364195]). See pathway histamine biosynthesis. About This Pathway histamine released from histamine-producing cells can be inactivated several ways in order to terminate its effects on the receptors of target cells. It can be inactivated by S-adenosyl-L-methionine-dependent methylation, or oxidized to imidazole acetaldehyde. The relative contributions of the enzymes catalyzing these two reactions differs among tissues (in [PMID 11566133]). These histamine metabolizing enzymes can control the levels of released histamine. The metabolic fate of the product of diamine oxidase, imidazole acetaldehyde, is unclear. It may be metabolized by alcohol dehydrogenase to 4-imidazoleacetate, as shown. Transport of histamine and Nτ-methylhistamine into cells via organic cation transporters has been suggested to be involved in the inactivation system (reviewed in [PMID 16364195, 12102747, 16648665]).
